One carbon pool by folate in Acetobacter fabarum
Subsystem of Ankrah2021 - Genome scale metabolic model of Drosophila gut microbe Acetobacter fabarum (BioModels MODEL2002040002), a genome-scale metabolic model of Acetobacter fabarum. It holds 9 reactions and 8 genes.

reaction | equation | compartment | EC | gene rule | PMID
5 10 methylenetetrahydrofolatereductase  NADPH | 2 H+ + 5,10-Methylenetetrahydrofolate + NADPH => 5-Methyltetrahydrofolate + NADP+ | cytoplasm | 1.5.1.20 | HK20_03570 | -
5,10-methylenetetrahydrofolate reductase (NADH) | 2 H+ + 5,10-Methylenetetrahydrofolate + NADH => 5-Methyltetrahydrofolate + NAD+ | cytoplasm | 1.5.1.20 | HK20_03570 | -
Methenyltetrahydrofolate cyclohydrolase | H2O + 5,10-Methenyltetrahydrofolate <=> 10-Formyltetrahydrofolate + H+ | cytoplasm | 6.3.4.3, 3.5.4.9, 1.5.1.5 | HK20_03565 | -
Formyltetrahydrofolate deformylase | 10-Formyltetrahydrofolate + H2O => Formate + H+ + 5,6,7,8-Tetrahydrofolate | cytoplasm | 3.5.1.10 | HK20_09400 | -
Glycine Cleavage System | Glycine + NAD+ + 5,6,7,8-Tetrahydrofolate => CO2 + 5,10-Methylenetetrahydrofolate + NADH + Ammonium | cytoplasm | 2.1.2.10 | HK20_09290 and HK20_09285 and HK20_09280 | -
Methylenetetrahydrofolate dehydrogenase (NADP) | 5,10-Methylenetetrahydrofolate + NADP+ <=> 5,10-Methenyltetrahydrofolate + NADPH | cytoplasm | 3.5.4.9, 1.5.1.5 | HK20_03565 | -
Tetrahydrofolate aminomethyltransferase | H2O + 5,10-Methenyltetrahydrofolate => 5-Formyltetrahydrofolate + H+ | cytoplasm | 2.1.2.10 | HK20_10620 | -
5 formethyltetrahydrofolate cyclo ligase | 5-Formyltetrahydrofolate + ATP => ADP + 5,10-Methenyltetrahydrofolate + Phosphate | cytoplasm | 6.3.3.2 | HK20_03450 | -
Aminomethyltransferase | 5-Formyltetrahydrofolate + H+ => H2O + 5,10-Methenyltetrahydrofolate | cytoplasm | 2.1.2.10 | HK20_10620 | -